Ortholog: AraC family transcriptional regulator, L-rhamnose operon transcriptional activator RhaR
KEGG ortholog K02854
Symbol: rhaR

[Functional classification]
* Transcription factors > Prokaryotic Type > Helix-turn-helix > AraC family

[Genes in model organisms]
* Escherichia coli K-12 MG1655: rhaR

[Cross-references]
* COG:
